MNXR205602: reaction in the MetaNetX namespace

Reaction: PMF (MNXM01) [side 1] + Oxidized thioredoxin (MNXM1564114) [side 1] = PMF (MNXM01) [side 2] + Oxidized thioredoxin (MNXM1564114) [side 2]
Mass and charge balanced. Transport between compartments.
Compounds:
- PMF (MNXM01; mnx:PMF), H, charge 1, SMILES [H+]
- Oxidized thioredoxin (MNXM1564114; vmhM:trdox), C6H8N2O2S2*4, charge 0, SMILES [*]N[C@@H](CSSC[C@H](N[*])C([*])=O)C([*])=O

The same reaction in each source database:
- VMH HMR_6620: h [cytosol] + Oxidized thioredoxin [cytosol] => h [mitochondrion] + Oxidized thioredoxin [mitochondrion]
